1,2,5,6-dibenzanthracene
Mus musculus, Comparative Toxicogenomics Database, MeSH C026486

1,2,5,6-dibenzanthracene results in increased expression of mRNA:
- Aard, Abca1, Abca8a, Abcb1a, Abcb1b, Abcb4, Abcg5, Abhd15, Abhd5, Abi3, Ablim1, Acvr2b, Adam15, Adamdec1, Adamtsl2, Adgrl4, Adrb1, Adrb2, Aen, Afg1l, Agtr1a, Ahrr, Aifm2, Ak1, Ak4, Alpl, Als2, Anln, Apod, Arhgap26, Arhgef26, Armcx4, Art3, Art4, Asf1b, Aspa, Aspm, Atp1a2, Atp8b5, Aurka, Bace2, Baiap2, Bax, Bbc3, Bcan, Bcl6b, Bean1, Bhlhe40, Birc5, Bnip3, Bst2, C1qtnf2, C1qtnf5, C1qtnf7, Calcr, Ca8, Carhsp1, Ccdc184, Ccl19, Ccm2l, Ccn1, Ccn2, Ccn4, Ccn5, Ccna2, Ccnb2, Ccnd1, Ccnf, Ccng1, Cd151, Cd200, Cd34, Cd38, Cdc20, Cdca5, Cdca8, Cdk1, Cdkn1a, Cdkn3, Cdt1, Celf5, Cemip2, Cenpe, Cenpk, CES2, Ces2b, Ces2e, Ces2g, Cgref1, Chaf1b, Chn2, Chst5, Cish, Ckap2, Clcn2, Clec1a, Clmn, Col4a1, Col4a2, Commd3, Coq10b, Cpe, Cpped1, Cptp, Crlf2, Cry2, Crym, Cstad, Ctnnd2, Cutal, Ackr3, Cyp7b1, Cys1, Cyyr1, Dach1, Dbp, Dcaf4, Dchs1, Dclre1a, Ddah1, Ddias, Ddit4l, Ddo, Dhh, Disp2, Dsp, Dyrk3, Dysf, E2f7, E2f8, Ecm1, Egr1, Ei24, Emcn, Emid1, Emp1, Epb41l5, Epha4, Ephx1, Esrra, Eva1a, Exoc3l2, Exoc4, F3, Fam107a, Fam162b, Fam169b, Fam181b, Fam53b, Fam76a (PMID 26377693)
- Fbln1, Fbxo5, Fen1, Fgf1, Fgfr3, Fgl2, Fignl1, Flnb, Fmo2, Fmo3, Fn1, Foxa2, Frrs1, Fzd6, Gadd45a, Gap43, Gask1b, Gbp11, Gbp4, Gbp5, Gbp6, Gdap10, Gdf15, Gdpd5, Glis2, Gnat1, Gpr146, Gprc5b, Gpx7, Greb1, Grem2, Gtse1, Gucy1a2, H1f2, H1f5, H2ac10, H2ac11, H2ac12, H2ac15, H2ac20, H2ac22, H2ac23, H2ac4, H2bc14, H2-K2, H2-Q8, Hapln1, Hdac1, Heph, Herc6, Heyl, Hhip, Hic1, Hk1, Hkdc1, Hlf, Hmgb2, Hmgb3, Hmgn2, Hmgn2l6, Hnmt, Homer2, Hook2, Hpgd, Hunk, Id1, Ier5, Ifi27l2a, Igfbp2, Igh-VJ558, Igtp, Iigp1, Inf2, Inka2, Iqgap3, Itgb4, Itm2a, Jag2, Jam2, Kank4, Kazn, Kcnb1, Kcne3, Kcnn2, Kcns3, Kctd12, Kif20a, Kif20b, Kif22, Kifc1, Klf13, Klhl5, Klk8, Lama1, Lama2, Lama4, Lefty1, Lepr, Lgals9, Lgi2, Lmo2, Lpin1, Lrat, Lrrc75b, Ltb4r1, Ltbp2, Ltc4s, Lxn, Ly6a, Ly6c1, Ly6g, Lysmd2, Lyve1, Mad2l1, Mafb, Maff, Map2k6, Map3k6, Map4k4, Marcks, Marveld1, Mboat2, Mcm2, Mcm3, Mcm6, Mdm2, Me3, Megf6, Mgmt, Mgp, Mki67, Mknk2, Mlana, Mmp8, Mmrn2, Morc3, Mpp4, Mpv17l, Ms4a4d, Msh3, Msr1, Mtmr10, Mtss1, Mustn1, Mycn, Nampt, Narf, Ncapd2, Ncaph, Nceh1 (PMID 26377693)
- Nectin3, Nes, Ngef, Nhlrc2, Nkd1, Nmrk1, Nos3, Nox4, Npy1r, Nr1d2, Nr5a2, Nrarp, Nrep, Nrg4, Nrxn1, Nsl1, Nuak2, Nusap1, Oas1a, Odc1, Olfml1, Onecut1, Or4c15b, Osbpl5, P2rx7, P2ry1, P2ry2, Palmd, Pbk, Pcdh17, Pcdhb7, Pcp4l1, Pcsk4, Pde9a, Pdgfd, Pecam1, Per1, Per2, Per3, Pex26, Pfkfb3, Pgpep1, Phlda3, Piezo2, Pik3r1, Pimreg, Pitpnc1, Pkig, Pklr, Pkn3, Plcd4, Plcg1, Pld6, Plekha7, Plekhg6, Plk1, Plk2, Plk5, Plpp6, Pmaip1, Pnpla1, Podxl, Pole, Polk, Por, Plpp1, Ppat, Ppl, Ppm1f, Ppp1r2, Prc1, Prcp, Procr, Pros1, Prrg3, Prss23, Ptgis, Ptp4a1, Ptprg, Ptprr, Ptx3, Pwwp4b, Racgap1, Rad51, Rai2, Ramp3, Rapgef4, Rasd2, Rasgrf2, Rasgrp3, Rbm47, Rcan1, Rcsd1, Reep1, Rflnb, Rgcc, Rgs12, Rgs3, Rgs5, Rhob, Rhoc, Rnaseh2b, Rnf169, Rnf186, Robo2, Rps27l, Rrm1, Rrm2, Rrn3, Rtl6, Rtl8a, Rtl8b, Rtl8c, Sac3d1, Samd5, Scn1b, Scn3b, Sema3c, Serp2, Serpina1a, Serpina1c, Serpina1d, Serpina1e, Serpina3b, Serpina3f, Serpina3g, Serpina3h, Serpina3i, Serpinb1a, Serpine1, Serpine2, Sesn2, Sgo1, Sh3gl3, Shcbp1, Ska1, Slc10a2, Slc13a4, Slc16a5, Slc16a7, Slc17a2, Slc19a2, Slc25a33, Slc25a34, Slc29a4, Slc2a9, Slc30a1, Slc36a2, Slc39a14, Slc43a1 (PMID 26377693)
- Slc5a6, Slc6a14, Slco2b1, Smarca2, Sncg, Snhg17, Socs2, Sorbs3, Sp8, Spc25, Spint1, Spon1, Srgn, Sspn, St3gal5, St6galnac4, St8sia4, Stab2, Stk35, Stmn1, Sulf2, Sult2a7, Sun3, Tacc3, Tap1, Tbc1d30, Tbkbp1, Tbx4, Tbxa2r, Tcap, Tchh, Tef, Tet2, Tfpi, Tgm1, Thrsp, Thsd1, Thyn1, Tinagl1, Tipin, Tk1, Tlcd3b, Tlcd5, Tm6sf1, Tmem88, Tmod2, Tmtc1, Tmtc2, Tnfaip8l1, Tnfrsf10b, Tnfsf10, Cnot12, Tpx2, Trib1, Trib2, Trim16, Trim24, Trp53inp1, Trpv4, Tsku, Tspan13, Tspan4, Tulp4, Txlng, Ube2c, Ubl3, Uhrf1, Unc5a, Upp2, Usp2, Vegfc, Vim, Vmn2r-ps134, Vps13a, Vwf, Wdr86, Wee1, Wfdc12, Wipf3, Xbp1, Zbp1, Zbtb16, Zcchc2, Zdhhc2, Zfp365, Zfp385b, Zfp423, Zfp445, Zfp503, Zfp521, Zfp612, Zfp809, Zmat3, Zmynd15 (PMID 26377693)
- Cyp1a1, Cyp1b1 (PMID 12117779)

1,2,5,6-dibenzanthracene results in decreased expression of mRNA:
- Abcc3, Abi3bp, Ackr4, Acot1, Acoxl, Adat3, Adm, Adprh, Ahcyl2, Anxa8, Appl1, Aqp1, Arglu1, Arl4a, Arl4d, Arrdc4, Arsg, Asap2, Asgr1, Asns, Atf5, Avpr1a, Bag3, Batf, Bcl6, Bcl7c, Bin2, Bmal1, Bmpr1b, Bok, Btg1, C1qb, Cad, Capn8, Caprin1, Ca3, Ccdc162, Ccnb1, Ccnjl, Cd1d1, Cd24a, Cdh1, Cebpb, Cfap69, Cfd, Cflar, Chd2, Chka, Chordc1, Cimap1b, Cimip2b, Cldnd1, Clec1b, Clec4d, Clock, Clpx, Clstn3, Cmtm4, Col5a3, Colq, Crebl2, Crebzf, Crot, Csf1, Cx3cl1, Cxcl12, Cxcl5, Cyp1a1, Cyp26b1, Cyp2s1, Cyp3a11, Ddit3, Dedd2, Dennd2b, Desi2, Dnah7a, Dnai1, Dnai4, Dnaja1, Dnajb1, Dnmt3b, Dnttip1, Dtx4, Ear10, Ednrb, Efna1, Efnb2, Enkur, Ephb6, Erich3, Esm1, Ethe1, Fhl1, Fibin, Galnt12, Garin1a, Gata2, Gdf1, Gldn, Gna14, Golph3l, Gpihbp1, Gpr162, Gprin3, Grp, Gstp1, Gstp2, Hc, Heatr1, Hilpda, Hspa1a, Hspa4l, Hsph1, Hydin, Igf1r, Igfbp1, Igfbp5, Igfbp6, Ighg, Igl, Il18r1, Inhbb, Insig2, Irs1, Irx2, Itpka, Jchain, Kcnq1ot1, Kif26b, Kit, Klra15, Klra16, Klra22, Klra4, Krt8, Krtap20-2, Krtap6-1, Lag3, Lgalsl, Lifr, Lnx2, Loxl4, Lpl, Lrfn3, Lrrc36, Lysmd3, Mad2l2, Mboat1, Mir17hg, Mmd2 (PMID 26377693)
- Mnd1, Mpzl1, Mrgpre, Mrln, Msi2, Mthfr, Mtnr1a, Nat8f5, Ndrg1, Neat1, Net1, Nfil3, Or52ae7, Otop1, Pak3, Pcdhac2, Pcdhb1, Pde8b, Pdgfc, Pdk4, Pid1, Plin2, Pnrc1, Poc1a, Ppard, Ppbp, Ppp1r3c, Prr36, Prss44, Psg16, Ptpn9, Pxmp4, Rab38, Raet1e, Rasgef1b, Rhou, Rnase2a, Rnd1, Rnf125, Rnf128, Rnf144a, Rnf167, Rnu1b6, Rnu2-10, Rpl39l, Rsrp1, Rufy3, S100a10, S100a14, Scgb3a1, Scube3, Selenoi, Sema3g, Serpinb6b, Siah2, Six1, Slc13a2, Slc25a37, Slc2a4rg-ps, Slc30a10, Slc4a1, Slc5a12, Slc6a20a, Smagp, Snca, Sox9, Spon2, Spsb1, Srgap3, Stard13, Stmnd1, Syt15, Tab2, Tars1, Tent5c, Tfcp2, Tfcp2l1, Tff3, Thbs1, Thbs3, Thra, Tmeff2, Tmem171, Tmem39a, Tmem41b, Treml1, Trim2, Tspan18, Tspyl4, Ttll3, Tubb2a, Tubb2a-ps2, Tymp, Ubxn1, Ubxn11, Upk1a, Upk3a, Utrn, Vasn, Vps16, Wdr45, Wdr62, Wnt1, Xlr3b, Xpnpep2, Zbtb5, Zdhhc22, Zfp536 (PMID 26377693)

1,2,5,6-dibenzanthracene affects the expression of mRNA:
- Cks1b, Fmo1, Ikzf4, Il4ra, Knstrn, Tsc22d1 (PMID 26377693)

1,2,5,6-dibenzanthracene results in increased activity of protein:
- Ahr (PMID 12371477)

1,2,5,6-dibenzanthracene results in increased expression of protein:
- Cyp1a1 (PMID 26377693)

Interactions in context:
- 1,2,5,6-dibenzanthracene inhibits the reaction [Tetrachlorodibenzodioxin binds to AHR protein] (PMID 3005314)
- AHR affects the susceptibility to 1,2,5,6-dibenzanthracene (PMID 12117779)
- [CYP1A1 protein co-treated with Trichloroepoxypropane] results in increased metabolism of 1,2,5,6-dibenzanthracene (PMID 8961944)
- CYP1A1 protein results in increased activity of 1,2,5,6-dibenzanthracene (PMID 15606143)
- EPHX1 protein promotes the reaction [CYP1A1 protein results in increased metabolism of 1,2,5,6-dibenzanthracene] (PMID 8961944)
- [CYP1A2 protein co-treated with Trichloroepoxypropane] results in increased metabolism of 1,2,5,6-dibenzanthracene (PMID 8961944)
- EPHX1 protein promotes the reaction [CYP1A2 protein results in increased metabolism of 1,2,5,6-dibenzanthracene] (PMID 8961944)

Effects on cell and tissue processes:
- 1,2,5,6-dibenzanthracene results in increased DNA modification, in Lung (PMID 26377693)
